Organism: Bifidobacterium longum subsp. infantis (strain ATCC 15697 / DSM 20088 / JCM 1222 / NCTC 11817 / S12)

Sub-pathway: pyruvate from D-glyceraldehyde 3-phosphate
Step 2 of 5: Phosphoglycerate kinase, gene pgk (Blon_1087), UniProt B7GQU7, EC 2.7.2.3
  (2R)-3-phosphoglycerate + ATP = (2R)-3-phospho-glyceroyl phosphate + ADP [RHEA:14801]
  Location: Cytoplasm
  Evidence for the pathway: by sequence model
Step 3 of 5: 2,3-bisphosphoglycerate-dependent phosphoglycerate mutase, gene gpmA (Blon_2152), UniProt B7GUR7, EC 5.4.2.11
  (2R)-2-phosphoglycerate = (2R)-3-phosphoglycerate [RHEA:15901]
  Function: Catalyzes the interconversion of 2-phosphoglycerate and 3-phosphoglycerate.
  Evidence for the pathway: by sequence model
Step 4 of 5: Enolase, gene eno (Blon_1836), UniProt B7GTK2, EC 4.2.1.11
  (2R)-2-phosphoglycerate = phosphoenolpyruvate + H2O [RHEA:10164]
  Cofactors: Mg(2+)
  Location: Cytoplasm. Secreted. Cell surface
  Function: Catalyzes the reversible conversion of 2-phosphoglycerate (2-PG) into phosphoenolpyruvate (PEP). It is essential for the degradation of carbohydrates via glycolysis.
  Evidence for the pathway: by sequence model

Pathway: glycolysis (carbohydrate degradation) in Bifidobacterium longum subsp. infantis (strain ATCC 15697 / DSM 20088 / JCM 1222 / NCTC 11817 / S12).
